Scheme for the TRPC signaling pathway in hypertrophy
The other side of cardiac Ca2+ signaling: transcriptional control. Alejandro Domínguez-Rodríguez, et al. Front Physiol. 2012;3:452. PMC3508405, F1

Scheme for the TRPC signaling pathway in hypertrophy. Stimulation of Gq-protein coupled receptors (GPCR) and subsequent activation of PLC leads to IP3 and DAG generation. DAG directly activates TRPCs and induces receptor-operated Ca2+ entry (ROCE), causing membrane depolarization and secondarily activating LTCCs. IP3 activates IP3Rs, which induce depletion of stores and activation of STIM. STIM1 provokes store-operated Ca2+ entry (SOCE) through Orai and/or TRPCs. TRPC channels can also be activated by stretch (SAC). The increase in intracellular Ca2+ following TRPC activation is involved in hypertrophy development via activation of the calcineurin-NFAT pathway.
